Reaction: (9Z,12Z)-octadecadienoate + O2 = (2R,9Z,12Z)-2-hydroperoxyoctadecadienoate
Mass and charge balanced.
Compounds:
- (9Z,12Z)-octadecadienoate (MNXM1108069; chebi:30245), C18H31O2, charge -1, SMILES CCCCC/C=C\C/C=C\CCCCCCCC(=O)[O-]
- O2 (MNXM735438; chebi:15379), O2, charge 0, SMILES O=O
- (2R,9Z,12Z)-2-hydroperoxyoctadecadienoate (MNXM1114794; chebi:149618), C18H31O4, charge -1, SMILES CCCCC/C=C\C/C=C\CCCCCC[C@@H](OO)C(=O)[O-]

The same reaction in each source database:
- Rhea: (9Z,12Z)-octadecadienoate + O2 = (2R,9Z,12Z)-2-hydroperoxyoctadecadienoate

Names: fatty acid alpha-dioxygenase
EC numbers: 1.13.11.92 (fatty acid alpha-dioxygenase)
Source identifiers: Rhea 63860
MetaNetX MNXR200810
